tRNA(Ile2)-agmatinylcytidine synthase
KEGG ortholog K06932
Symbol: tiaS
EC: 6.3.4.22

## Functional classification
* KEGG Orthology (KO) > Brite Hierarchies > Protein families: genetic information processing > Transfer RNA biogenesis
* Enzymes > 6. Ligases > 6.3  Forming carbon-nitrogen bonds > 6.3.4  Other carbon-nitrogen ligases > 6.3.4.22  tRNAIle2-agmatinylcytidine synthase
* Transfer RNA biogenesis > Prokaryotic type > tRNA modification factors > Other tRNA modification factors

## Cross-references
* COG: COG1571

## References
* Ikeuchi Y et al. Agmatine-conjugated cytidine in a tRNA anticodon is essential for AUA decoding in archaea. Nat Chem Biol 6:277-82 (2010) PMID:20139989
